Regulon: CitR regulon
Organism: Escherichia coli K-12 MG1655
Source: RegulonDB 14.5
Regulator type: transcription factor
Targets: 3 genes (0 activated, 3 repressed, 0 both)
Site symmetry: inverted-repeat
Sequences: binding site in capitals, flanks in lower case
Encoded by: citR
Also called: CitR; YbdO
Active forms: CitR

Regulated transcription units and genes:
- citR-ybdNM: citR, DNA-binding transcriptional repressor CitR; ybdN, putative PAPS reductase/DUF3440 domain-containing protein YbdN; ybdM, ParB-like nuclease domain-containing protein YbdM
    repressor, site tttagaaaaaCTTAATCCTGAGTTAAGcaaaaaaaca at -97.0 from the first gene; strong evidence (chip-exo evidence used in manual assertion; manually curated inference based on sequence pattern discovery; high-throughput rna-seq evidence). PMID 35508583, 34428301
